Automatic matches of the figure's words to Homo sapiens gene names (unchecked): BHMT, HLA-DRB1, VIT, CBS, MTHFR, HEY

Caption: Folate metabolism is linked to the homocysteine metabolic pathway
Paper: Disturbed homocysteine metabolism is associated with cancer. Tauheed Hasan, et al. Exp Mol Med. 2019 Feb;51(2):21. PMC6389897, F2
Pathway figure: Folate metabolism is linked to the homocysteine metabolic pathway
